Pathway figure: Regulation of chondrocyte morphogenesis by Fzd signaling
Paper: Noncanonical frizzled signaling regulates cell polarity of growth plate  chondrocytes. Yuwei Li, et al. Development. 2009 Apr 1;136(7):1083-1092. PMC2685929, F7
Automatic matches of the figure's words to Homo sapiens gene names (unchecked): FZD3, FZD4, FZD7, ROCK1, ROCK2, FZD1, FZD8, FZD10, FZD6, FZD5, FZD9, FZD2

Caption: Model for regulation of chondrocyte morphogenesis by Fzd signaling. Maturation of chondrocytes involves conversion from progenitor (resting) cells that divide in arbitrary planes (1, multiply oriented arrows) to proliferative chondrocytes that display aligned planes of cell division (2, bidirectional arrow). Cytokinesis in proliferative chondrocytes results in daughter cells that are initially displaced laterally relative to the column axis (3). Subsequently, these cells intercalate (4) to form a single column composed of progeny from a single progenitor cell (5). The canonical Fzd signaling pathway is important for cartilage growth and chondrogenesis, and might play a role in regulating the resting chondrocytes. However, the morphogenetic properties of proliferative chondrocytes are regulated via a noncanonical pathway. At a minimum, this pathway regulates cell polarity that is required for the proper alignment of cell divisions and orientation of the cell body. It remains to be determined whether these effects result from Fzd-dependent regulation of the extracellular matrix or cell-matrix adhesion molecules.
